Kinetic measurements of one enzymatic reaction
Homo sapiens: carboxylesterase (EC 3.1.1.1), CES1 (P23141). Source: Anti-influenza prodrug oseltamivir is activated by carboxylesterase human carboxylesterase 1, and the activation is inhibited by antiplatelet agent clopidogrel (PMID 16966469).
  forward direction; rate law Michaelis-Menten; recombinant; pH 7.4, 37 °C; concentration(Oseltamivir) 1e-06 to 0.002 M, concentration(unknown compound) 0.05 to 0.2 mg/ml, Km(Oseltamivir) 0.000177 M, Vmax 1.7e-06 mol s^-1 g^-1
  forward direction; tissue liver; rate law Michaelis-Menten; pH 7.4, 37 °C; concentration(unknown compound) 0.05 to 0.2 mg/ml, Km(Oseltamivir) 0.000187 M, Vmax 1.9e-06 mol s^-1 g^-1, concentration(Oseltamivir) 0 to 0.0002 M

Reaction: H2O + Oseltamivir <-> Unknown + Oseltamivir carboxylate (SABIO-RK)